Data on one enzyme class from the literature (BRENDA)
Reaction: (25R)-cholest-5-ene-3beta,26-diol + [reduced NADPH-hemoprotein reductase] + O2 = (25R)-cholest-5-ene-3beta,7alpha,26-triol + [oxidized NADPH-hemoprotein reductase] + H2O

Schwarz, M.; Lund, E.G.; Lathe, R.; Björkhem, I.; Russell, D.W. Identification and characterization of a mouse oxysterol 7alpha-hydroxylase cDNA (1997), J. Biol. Chem., 272, 23995-24001.
Organisms: Mus musculus
Natural substrates and products: cholest-5-ene-3beta,25-diol + NADPH + H+ + O2 -> cholest-5-ene-3beta,7alpha,25-triol + NADP+ + H2O (dietary cholesterol or colestipol do not affect oxysterol 7alpha-hydroxylase enzyme activity, mRNA, or protein levels)
Substrates and products: cholest-5-ene-3beta,25-diol + NADPH + H+ + O2 -> cholest-5-ene-3beta,7alpha,25-triol + NADP+ + H2O
Cofactors: cytochrome P-450; NADPH
Source tissue: liver (enzyme is induced in the third week of life)

Russell, D.W. The enzymes, regulation, and genetics of bile acid synthesis (2003), Annu. Rev. Biochem., 72, 137-174.
Organisms: Homo sapiens, Mus musculus
Natural substrates and products: cholest-5-ene-3beta,25-diol + NADPH + H+ + O2 -> cholest-5-ene-3beta,7alpha,25-triol + NADP+ + H2O (CYP7B1 oxysterol 7alpha-hydroxylase pathway synthesizes 25% to 30% of all bile acids) [Mus musculus]; cholest-5-ene-3beta,27-diol + NADPH + H+ + O2 -> cholest-5-ene-3beta,7alpha,27-triol + NADP+ + H2O (CYP7B1 oxysterol 7alpha-hydroxylase pathway synthesizes 25% to 30% of all bile acids) [Mus musculus]
Substrates and products: cholest-5-ene-3beta,25-diol + NADPH + H+ + O2 -> cholest-5-ene-3beta,7alpha,25-triol + NADP+ + H2O [Homo sapiens, Mus musculus]; cholest-5-ene-3beta,27-diol + NADPH + H+ + O2 -> cholest-5-ene-3beta,7alpha,27-triol + NADP+ + H2O [Homo sapiens, Mus musculus]
Cofactors: cytochrome P-450 [Homo sapiens, Mus musculus]; NADPH [Homo sapiens, Mus musculus]
Localisation: endoplasmic reticulum [Homo sapiens, Mus musculus]
Source tissue: liver (hepatic expression is induced during the third week of life and thereafter exhibits a sexually dimorphic expression pattern in this and other tissues in which expression is higher in the male) [Mus musculus]
Subunits: x * 58255, calculation from nucleotide sequence [Homo sapiens, Mus musculus]
Molecular weight: 58255 Da (x * 58255, calculation from nucleotide sequence) [Homo sapiens, Mus musculus]

Martin, C.; Bean, R.; Rose, K.; Habib, F.; Seckl, J. cyp7b1 catalyses the 7alpha-hydroxylation of dehydroepiandrosterone and 25-hydroxycholesterol in rat prostate (2001), Biochem. J., 355, 509-515.
Organisms: Rattus norvegicus
Substrates and products: 17beta-estradiol + NADPH + H+ + O2 -> 1,3,5(10)-estratrien-3,7-alpha,17beta-triol + NADP+ + H2O; 4-androstene-3,17-dione + NADPH + H+ + O2 -> 7alpha-hydroxy-4-androstene-3,17-dione + NADP+ + H2O; 5alpha-androstane-3beta,17beta-diol + NADPH + H+ + O2 -> 5alpha,androstane-3beta,7alpha,17beta-triol + NADP+ + H2O; cholest-5-ene-3beta,25-diol + NADPH + H+ + O2 -> cholest-5-ene-3beta,7alpha,25-triol + NADP+ + H2O; dehydroepiandrosterone + NADPH + H+ + O2 -> 3beta,7alpha-dihydroxy-5-androsten-17-one + NADP+ + H2O
Cofactors: cytochrome P-450; NADPH
KM: 0.001 mM for cholest-5-ene-3beta,25-diol (pH 7.4, 37°C); 0.004 mM for 4-androstene-3,17-dione (pH 7.4, 37°C); 0.011 mM for 17beta-estradiol (pH 7.4, 37°C); 0.014 mM for dehydroepiandrosterone (pH 7.4, 37°C); 0.022 mM for 5alpha-Androstane-3beta,17beta-diol (pH 7.4, 37°C)
Source tissue: epithelial cell (of prostate); prostate (epithelial cell)

Toll, A.; Wikvall, K.; Sudjana-Sugiaman, E.; Kondo, K.H.; Bj๖rhem, I. 7alpha-Hydroxylation of 25-hydroxycholesterol in liver microsomes. Evidence that the enzyme involved is different from cholesterol 7alpha-hydoxylase (1994), Eur. J. Biochem., 224, 309-316.
Organisms: Homo sapiens, Rattus norvegicus, Sus scrofa
Substrates and products: cholest-5-ene-3beta,25-diol + NADPH + H+ + O2 -> cholest-5-ene-3beta,7alpha,25-triol + NADP+ + H2O [Homo sapiens, Rattus norvegicus, Sus scrofa]
Cofactors: NADPH [Homo sapiens, Rattus norvegicus, Sus scrofa]
Localisation: microsome [Homo sapiens, Rattus norvegicus, Sus scrofa]
Source tissue: liver [Homo sapiens, Rattus norvegicus, Sus scrofa]

Wu, Z.; Chiang, J.Y. Transcriptional regulation of human oxysterol 7alpha-hydroxylase gene (CYP7B1) by Sp1 (2001), Gene, 272, 191-197.
Organisms: Homo sapiens
Natural substrates and products: regulation of CYP7B1 transcription by Sp1 may play a pivotal role in regulating oxysterol levels, which regulate cholesterol metabolism
Cloning: 14 deletion mutants of the regulatory sequences of CYP7B1/Luc reporter gene are constructed for transfection assays. The constructs are transiently transfected into HepG2, NT1088, and HEK 293 cells

Pandak William, M.; Hylemon Phillip, B.; Ren, S.; Marques, D.; Gil, G.; Redford, K.; Mallonee, D.; Vlahcevic, Z.R. Regulation of oxysterol 7alpha-hydroxylase (CYP7B1) in primary cultures of rat hepatocytes (2002), Hepatology, 35, 1400-1408.
Organisms: Rattus norvegicus
Natural substrates and products: both phorbol myristate acetate and cAMP decreases CYP7B1 activity by 60% and 34% respectively, in a time-dependent fashion. Changes in CYP7B1 messenger RNA levels correlate with changes in specific activities. CYP7B1 specific activity is highly regulated but does not seem to be rate limiting for bile acid synthesis
Source tissue: hepatocyte

Li-Hawkins, J.; Lund, E.G.; Turley, S.D.; Russell, D.W. Disruption of the oxysterol 7alpha-hydroxylase gene in mice (2000), J. Biol. Chem., 275, 16536-16542.
Organisms: Mus musculus
Natural substrates and products: cholest-5-ene-3beta,25-diol + NADPH + H+ + O2 -> cholest-5-ene-3beta,7alpha,25-triol + NADP+ + H2O (loss of the enzyme in liver is compensated for by increases in the synthesis of bile acids by other pathways); cholest-5-ene-3beta,27-diol + NADPH + H+ + O2 -> cholest-5-ene-3beta,7alpha,27-triol + NADP+ + H2O (loss of the enzyme in liver is compensated for by increases in the synthesis of bile acids by other pathways)
Substrates and products: cholest-5-ene-3beta,25-diol + NADPH + H+ + O2 -> cholest-5-ene-3beta,7alpha,25-triol + NADP+ + H2O; cholest-5-ene-3beta,27-diol + NADPH + H+ + O2 -> cholest-5-ene-3beta,7alpha,27-triol + NADP+ + H2O
Cofactors: NADPH
Source tissue: liver

Li-Hawkins, J.; Lund, E.G.; Bronson, A.D.; Russell, D.W. Expression cloning of an oxysterol 7alpha-hydroxylase selective for 24-hydroxycholesterol (2000), J. Biol. Chem., 275, 16543-16549.
Organisms: Homo sapiens, Mus musculus
Substrates and products: 22-hydroxycholesterol + NADPH + H+ + O2 -> 7alpha,22-dihydroxycholesterol + NADP+ + H2O [Mus musculus]; 24,25-epoxycholesterol + NADPH + H+ + O2 -> 7alpha,hydroxy-24,25-epoxycholesterol + NADP+ + H2O [Mus musculus]; 24-hydroxycholesterol + NADPH + H+ + O2 -> 7alpha,24-dihydroxycholesterol + NADP+ + H2O [Mus musculus]; cholest-5-ene-3beta,25-diol + NADPH + H+ + O2 substrates in descending order of activity: cholest-5-ene-3beta,25-diol, cholest-5-ene-3beta,27-diol, 24,25-epoxycholesterol, 22-hydroxycholesterol, 24-hydroxycholesterol; products: cholest-5-ene-3beta,7alpha,25-triol + NADP+ + H2O [Mus musculus]; cholest-5-ene-3beta,27-diol + NADPH + H+ + O2 -> cholest-5-ene-3beta,7alpha,27-triol + NADP+ + H2O [Mus musculus]
Source tissue: liver higher activity in male than in female [Mus musculus, Homo sapiens]

Wu, Z.; Martin, K.O.; Javitt, N.B.; Chiang, J.Y. Structure and functions of human oxysterol 7alpha-hydroxylase cDNAs and gene CYP7B1 (1999), J. Lipid Res., 40, 2195-2203.
Organisms: Homo sapiens
Source tissue: brain; colon; kidney; liver; ovary; prostate; small intestine; testis
Cloning: expression in 293/T cells

Ren, S.; Marques, D.; Redford, K.; Hylemon, P.B.; Gil, G.; Vlahcevic, Z.R.; Pandak, W.M. Regulation of oxysterol 7alpha-hydroxylase (CYP7B1) in the rat (2003), Metabolism, 52, 636-642.
Organisms: Rattus norvegicus
Natural substrates and products: the enzyme is regulated by bile acids and cholesterol
Source tissue: liver (CYP7B1 shows diurnal variation)

Tsaousidou, M.K.; Ouahchi, K.; Warner, T.T.; Yang, Y.; Simpson, M.A.; Laing, N.G.; Wilkinson, P.A.; Madrid, R.E.; Patel, H.; Hentati, F.; Patton, M.A.; Hentati, A.; Lamont, P.J.; Siddique, T.; Crosby, A.H. Sequence alterations within CYP7B1 implicate defective cholesterol homeostasis in motor-neuron degeneration (2008), Am. J. Hum. Genet., 82, 510-515.
Organisms: Homo sapiens
Application: medicine (identification of mutations in CYP7B1 associated with hereditary spastic paraplegias provide direct evidence for abnormalities in cholesterol metabolism in the pathogenesis of motor-neuron degeneration)

Pettersson, H.; Holmberg, L.; Axelson, M.; Norlin, M. CYP7B1-mediated metabolism of dehydroepiandrosterone and alpha-androstane-3beta,17beta-diol - potential role(s) for estrogen signaling (2008), FEBS J., 275, 1778-1789.
Organisms: Homo sapiens, Sus scrofa
Substrates and products: 5alpha-androstane-3beta,17beta-diol + NADPH + H+ + O2 -> ? [Homo sapiens, Sus scrofa]; dehydroepiandrosterone + NADPH + H+ + o2 -> 7alpha-hydroxy-dehydroepiandrosterone + NADP+ + H2O [Homo sapiens, Sus scrofa]
Cofactors: cytochrome P450 [Homo sapiens, Sus scrofa]
Inhibitors (-): 5alpha-Androstane-3beta,17beta-diol (inhibits hydroxylation of dehydroepiandrosterone by approximately 60-70% when both steroids are present at equimolar concentrations. A 10fold higher concentration of 5alpha-androstane-3beta,17beta-diol than of dehydroepiandrosterone in the incubation mixture results in the suppression of dehydroepiandrosterone hydroxylation by 80%. In HEK293 cells, the suppressive effect of 5alpha-androstane-3beta,17beta-diol on dehydroepiandrosterone metabolism is statistically significant also at a 10fold lower concentration of 5alpha-androstane-3beta,17beta-diol than of dehydroepiandrosterone in the incubation mixture) [Homo sapiens]; 5alpha-Androstane-3beta,17beta-diol (inhibits hydroxylation of dehydroepiandrosterone by approximately 60-70% when both steroids are present at equimolar concentrations. A 10fold higher concentration of 5alpha-androstane-3beta,17beta-diol than of dehydroepiandrosterone in the incubation mixture results in the suppression of dehydroepiandrosterone hydroxylation by 80%) [Sus scrofa]; dehydroepiandrosterone (inhibits hydroxylation of 5alpha-androstane-3beta,17beta-diol) [Sus scrofa]; no inhibition: testosterone, dehydroepiandrosterone sulfate [Sus scrofa]
Ki: 0.006 mM for 5alpha-Androstane-3beta,17beta-diol (inhibition of hydroxylation of dehydroepiandrosterone) [Sus scrofa]; 0.024 mM for dehydroepiandrosterone [Sus scrofa]
KM: 0.003 mM for 5alpha-Androstane-3beta,17beta-diol [Sus scrofa]; 0.005 mM for dehydroepiandrosterone [Sus scrofa]
kcat: 0.0166 s-1 for 5alpha-Androstane-3beta,17beta-diol [Sus scrofa]; 0.033 s-1 for dehydroepiandrosterone [Sus scrofa]
Localisation: microsome [Sus scrofa]
Source tissue: HEK-293 cell [Homo sapiens]

Hennebert, O.; Chalbot, S.; Alran, S.; Morfin, R. Dehydroepiandrosterone 7alpha-hydroxylation in human tissues: possible interference with type 1 11beta-hydroxysteroid dehydrogenase-mediated processes (2007), J. Steroid Biochem. Mol. Biol., 104, 326-333.
Organisms: Homo sapiens
Substrates and products: dehydroepiandrosterone + NADPH + H+ + o2 -> 7alpha-hydroxy-dehydroepiandrosterone + NADP+ + H2O
Source tissue: hepatocyte; liver; skin (activity is detected in keratinocytes of the spinous and granula layers, and to lesser extent in the basal layer and basal cell bodies. High activity in hair follicle associated cells); tonsil (CYP7B1 occurrs in trabecular stroma cells)

Wada, T.; Kang, H.S.; Angers, M.; Gong, H.; Bhatia, S.; Khadem, S.; Ren, S.; Ellis, E.; Strom, S.C.; Jetten, A.M.; Xie, W. Identification of oxysterol 7alpha-hydroxylase (Cyp7b1) as a novel retinoid-related orphan receptor alpha (RORalpha) (NR1F1) target gene and a functional cross-talk between RORalpha and liver X receptor (NR1H3) (2008), Mol. Pharmacol., 73, 891-899.
Organisms: Mus musculus
Natural substrates and products: retinoid-related orphan receptor alpha positively and directly regulates the expression of Cyp7b1
Source tissue: liver

Olsson, M.; Gustafsson, O.; Skogastierna, C.; Tolf, A.; Rietz, B.D.; Morfin, R.; Rane, A.; Ekstroem, L. Regulation and expression of human CYP7B1 in prostate: overexpression of CYP7B1 during progression of prostatic adenocarcinoma (2007), Prostate, 67, 1439-1446.
Organisms: Homo sapiens
Source tissue: prostate cancer cell (CYP7B1 is overexpressed in high-grade prostatic intraepithelial neoplasia and in prostate cancer); prostate gland (CYP7B1 is overexpressed in high-grade prostatic intraepithelial neoplasia and in prostate cancer); prostatic intraepithelial neoplasia cell (CYP7B1 is overexpressed in high-grade prostatic intraepithelial neoplasia and in prostate cancer)

Burke, K.T.; Horn, P.S.; Tso, P.; Heubi, J.E.; Woollett, L.A. Hepatic bile acid metabolism in the neonatal hamster: expansion of the bile acid pool parallels increased Cyp7a1 expression levels (2009), Am. J. Physiol. Gastrointest. Liver Physiol., 297, G144-G151.
Organisms: Mesocricetus auratus
Function: physiological function (key enzyme in bile acid synthesis by the alternative pathway)
Source tissue: CYP7B1 is elevated by 1.5 days postpartum compared with other ages, levels decrease in the midneonatal period and then increase by 20.5 days postpartum

Diczfalusy, U.; Olofsson, K.; Carlsson, A.; Gong, M.; Golenbock, D.; Rooyackers, O.; Fläring, U.; Björkbacka, H. Marked upregulation of cholesterol 25-hydroxylase expression by lipopolysaccharide (2009), J. Lipid Res., 50, 2258-2264.
Organisms: Mus musculus
Expression: lipopolysaccharide treatment does not increase the expression
Source tissue: macrophage (bone marrow-derived)

Pettersson, H.; Lundqvist, J.; Oliw, E.; Norlin, M. CYP7B1-mediated metabolism of 5alpha-androstane-3alpha,17beta-diol (3alpha-Adiol): A novel pathway for potential regulation of the cellular levels of androgens and neurosteroids (2009), Biochim. Biophys. Acta, 1791, 1206-1215.
Organisms: Homo sapiens, Mus musculus, Sus scrofa
Substrates and products: 5alpha-androstane-3alpha,17beta-diol + NADPH + O2 -> 5alpha-androstane-3alpha,7alpha,17beta-triol + NADP+ + H2O (product: major product, plus some hydroxylation at position 6) [Homo sapiens, Sus scrofa]; 5alpha-androstane-3alpha,17beta-diol + NADPH + O2 -> ? + NADP+ + H2O [Sus scrofa, Homo sapiens, Mus musculus]; dehydroepiandrosterone + NADPH + H+ + o2 -> 7alpha-hydroxy-dehydroepiandrosterone + NADP+ + H2O [Mus musculus]; dehydroepiandrosterone + NADPH + H+ + O2 -> ? + NADP+ + H2O [Homo sapiens, Sus scrofa]
Cofactors: NADPH [Sus scrofa, Homo sapiens, Mus musculus]
Inhibitors (-): 5alpha-androstane-3alpha,17beta-diol (inhibition of the reaction with dehydroepiandrosterone) [Homo sapiens]; 5alpha-androstane-3alpha,17beta-diol (inhibition of the reaction with dehydroepiandrosterone; significantly inhibits CYP7B1-mediated 7alpha-hydroxylation) [Sus scrofa]; testosterone, dehydroepiandrosterone-sulfate or 22-hydroxycholesterol have little or no effects on CYP7B1-mediated activities [Sus scrofa]
Function: physiological function (activity towards 5alpha-androstane-3alpha,17beta-diol is very low or undetectable in livers of Cyp7b1(-/-) knockout mice. CYP7B1-mediated catalysis may play a role for control of the cellular levels of androgens, not only of estrogens) [Mus musculus]; physiological function (CYP7B1-mediated catalysis may play a role for control of the cellular levels of androgens, not only of estrogens) [Sus scrofa, Homo sapiens]
Localisation: microsome [Sus scrofa, Mus musculus]
Source tissue: HEK-293 cell [Homo sapiens]; liver [Sus scrofa, Mus musculus]; SH-SY5Y cell [Homo sapiens]
Cloning: from pCMV6 vector overexpressed in HEK-293 cells [Homo sapiens]

Zhou, C.; King, N.; Chen, K.Y.; Breslow, J.L. Activation of pregnane X receptor induces hypercholesterolemia in wild-type and accelerates atherosclerosis in apolipoprotein E deficient mice (2009), J. Lipid Res., 50, 2004-2010.
Organisms: Mus musculus
Inhibitors (-): mRNA encoding CYP39A1 gene is significantly repressed by pregnane X receptor activation in primary hepatocytes of wild-type mice but not in pregnane X receptor-/- hepatocytes
Function: physiological function (pregnane X receptor activation significantly regulates genes in the liver involved in lipoprotein transportation and cholesterol metabolism, including CYP39A1, in both wild-type and ApoE-/- mice)
Source tissue: liver

Tang, W.; Pettersson, H.; Norlin, M. Involvement of the PI3K/Akt pathway in estrogen-mediated regulation of human CYP7B1: identification of CYP7B1 as a novel target for PI3K/Akt and MAPK signalling (2008), J. Steroid Biochem. Mol. Biol., 112, 63-73.
Organisms: Homo sapiens
Substrates and products: dehydroepiandrosterone + NADPH + H+ + O2 -> ? + NADP+ + H2O
Cofactors: NADPH
Activators (+): estrogen (overexpression of PI3K or Akt significantly increases estrogenic upregulation of CYP7B1 in Hep-G2 cells. Estrogen receptor interacts with the PI3K/Akt pathway without binding to the CYP7B1 gene. In HEK293 cells, CYP7B1 transcription is much less affected by Akt, indicating that the mechanism for upregulation of CYP7B1 is different in different cell types)
Inhibitors (-): LY294002 (specific inhibitor of phosphatidylinositol 3-kinase, abolishes estrogen receptor-mediated upregulation of a CYP7B1 promoter-luciferase reporter in Hep-G2 cells but not in HEK-293 cells); overexpression of Akt, in the absence of estrogen stimulation, suppresses basal CYP7B1 promoter activity by about 75%. Overexpression of dominant-negative mutant Akt abolishes estrogen receptor-mediated stimulation of CYP7B1 in Hep-G2 cells; PD98059 (markedly suppresses basal CYP7B1 promoter activity, abolishes upregulation of CYP7B1 by estrogen receptor in Hep-G2 cells); SP600125 (markedly suppresses basal CYP7B1 promoter activity, abolishes upregulation of CYP7B1 by estrogen receptor in Hep-G2 cells but not in HEK-293 cells)
Function: physiological function (important role for CYP7B1 in cellular growth, particularly in connection with estrogenic signalling)
Expression: down-regulated (expression of CYP7B1 by estrogen receptor can be mediated via the PI3K/Akt signal pathway. Treatment with LY294002, a specific inhibitor of phosphatidylinositol 3-kinase PI3K, abolishes estrogen-receptor-mediated up-regulation of a CYP7B1 promoter-luciferase reporter); up-regulated (expression of CYP7B1 by estrogen receptor can be mediated via the PI3K/Akt signal pathway. Overexpression of PI3K or Akt significantly increases estrogenic up-regulation of CYP7B1)
Source tissue: HEK-293 cell; Hep-G2 cell

Arnoldi, A.; Crimella, C.; Tenderini, E.; Martinuzzi, A.; D'Angelo, M.G.; Musumeci, O.; Toscano, A.; Scarlato, M.; Fantin, M.; Bresolin, N.; Bassi, M.T. Clinical phenotype variability in patients with hereditary spastic paraplegia type 5 associated with CYP7B1 mutations (2012), Clin. Genet., 81, 150-157.
Organisms: Homo sapiens
Function: metabolism (CYP7B1 is an enzyme expressed in many human tissues and implicated in cholesterol metabolism. In the liver, this protein is part of the alternate/acidic pathway for primary bile acid production while in brain, CYP7B1 provides the primary metabolic route for cholesterol derivatives dehydroepiandrosterone and related hydroxysteroids via 7alpha-hydroxylation); spastic paraplegia type 5, SPG5, is caused by mutations in CYP7B1, a gene encoding the cytochrome P-450 oxysterol 7-alpha-hydroxylase, CYP7B1, an enzyme implicated in cholesterol metabolism. Mutations in CYP7B1 are found in both pure and complicated forms of the disease, clinical phenotypes, overview
Variants: G443A (c.1328G-C, naturally occuring mutation of CYP7B1 involved in spastic paraplegia type 5); G87V (c.260G-T, naturally occuring mutation of CYP7B1 involved in spastic paraplegia type 5); H285L (c.854A-T, naturally occuring mutation of CYP7B1 involved in spastic paraplegia type 5); R324H (c.971G-A, naturally occuring mutation of CYP7B1 involved in spastic paraplegia type 5)
Cloning: CYP7B1 genotyping and screening for CYP7B1 mutations in a large cohort of 105 Italian HSP index patients, including 50 patients with a complicated phenotype and 55 with a pure form, overall mutation frequencies of CYP7B1, overview

Roos, P.; Svenstrup, K.; Danielsen, E.R.; Thomsen, C.; Nielsen, J.E. CYP7B1: novel mutations and magnetic resonance spectroscopy abnormalities in hereditary spastic paraplegia type 5A (2013), Acta Neurol. Scand., 129, 330-334.
Organisms: Homo sapiens
Variants: A316AA (the mutation is associated with the SPG5A subtype of hereditary spastic paraplegia); G147D (the mutation is associated with the SPG5A subtype of hereditary spastic paraplegia); R112X (the mutation is associated with the SPG5A subtype of hereditary spastic paraplegia); R486C (the mutation is associated with the SPG5A subtype of hereditary spastic paraplegia)

Siam, A.; Brancale, A.; Simons, C. Comparative modeling of 25-hydroxycholesterol-7alpha-hydroxylase (CYP7B1): ligand binding and analysis of hereditary spastic paraplegia type 5 CYP7B1 mutations (2012), J. Mol. Model., 18, 441-453.
Organisms: Homo sapiens
Natural substrates and products: 25-hydroxycholesterol + NADPH + H+ + O2 -> ? + NADP+ + H2O; 27-hydroxycholesterol + NADPH + H+ + O2 -> 3beta,7alpha-dihydroxy-5-cholestenoic acid + NADP+ + H2O; dehydroepiandrosterone + NADPH + H+ + o2 -> 7alpha-hydroxy-dehydroepiandrosterone + NADP+ + H2O
Cofactors: NADPH
Inhibitors (-): 3alpha-adiol

Enzyme: EC 1.14.14.29: 25/26-hydroxycholesterol 7alpha-hydroxylase.
Class: Oxidoreductases > Acting on paired donors, with incorporation or reduction of molecular oxygen > With reduced flavin or flavoprotein as one donor, and incorporation of one atom of oxygen into the other donor
Synonyms: 25-hydroxycholesterol 7alpha-hydroxylase, 25-hydroxycholesterol 7alpha-monooxygenase, 25-hydroxycholesterol-7alpha-hydroxylase, cholesterol 25-hydroxylase, Cyp39a1, CYP7B, CYP7B1, CYP7B1 oxysterol 7alpha-hydroxylase, CYPB1, cytochome P450 7B1, cytochrome P-450 oxysterol 7-alpha-hydroxylase, oxysterol 7 alpha-hydroxylase, oxysterol 7alpha-hydroxylase, oxysterol-7alpha-hydroxylase, Steroid hydroxylase
KEGG pathways: Primary bile acid biosynthesis; Steroid hormone biosynthesis
Schwarz 1997, Names used: CYP7B1
Russell 2003, Protein: CYP7B1 (O75881) [Homo sapiens]; Cyp7b1 (Q60991) [Mus musculus]
Martin 2001, Names used: CYP7B1
Toll 1994, Names used: 25-hydroxycholesterol 7alpha-monooxygenase [Sus scrofa]; CYP7B1 [Sus scrofa]; CYP7B1 oxysterol 7alpha-hydroxylase [Sus scrofa]
Wu 2001, Names used: CYP7B1
Li-Hawkins 2000a, Names used: CYP7B1
Li-Hawkins 2000b, Names used: CYP7B1 [Mus musculus, Homo sapiens]
Wu 1999, Names used: CYP7B1
Ren 2003, Names used: CYPB1
Tsaousidou 2008, Names used: CYP7B1
Pettersson 2008, Names used: CYP7B1 [Homo sapiens, Sus scrofa]
Hennebert 2007, Names used: CYP7B1; cytochome P450 7B1
Wada 2008, Names used: CYP7B1; oxysterol 7alpha-hydroxylase
Olsson 2007, Names used: CYP7B1
Burke 2009, Names used: CYP7B1; oxysterol 7alpha-hydroxylase
Diczfalusy 2009, Names used: cholesterol 25-hydroxylase
Pettersson 2009, Protein: CYP7B1 (O75881) [Homo sapiens]; Cyp7b1 (Q60991) [Mus musculus]
Pettersson 2009, Names used: CYP7B1 [Homo sapiens, Sus scrofa, Mus musculus]; Steroid hydroxylase [Sus scrofa, Homo sapiens, Mus musculus]
Zhou 2009, Names used: Cyp39a1; oxysterol 7 alpha-hydroxylase
Tang 2008, Names used: CYP7B1; Steroid hydroxylase
Arnoldi 2012, Protein: CYP7B1 (O75881) (gene Cyp7B1)
Arnoldi 2012, Names used: CYP7B1; cytochrome P-450 oxysterol 7-alpha-hydroxylase
Roos 2013, Names used: CYP7B1; oxysterol 7alpha-hydroxylase
Siam 2012, Protein: CYP7B1 (O75881)
Siam 2012, Names used: 25-hydroxycholesterol-7alpha-hydroxylase; CYP7B1; oxysterol-7alpha-hydroxylase